ETC-159
Mus musculus, Comparative Toxicogenomics Database, MeSH C000620782

ETC-159 results in decreased expression of mRNA:
- Acta2, Col1a1, Tgfb1, Wnt1, Wnt10a, Wnt3a, Wnt6 (PMID 39647516)

ETC-159 results in decreased expression of protein:
- Acta2, Col1a1, Fn1 (PMID 39647516)
